Texas red
Rattus norvegicus, Comparative Toxicogenomics Database, MeSH C034657

Interactions in context:
- ABCC2 protein results in increased transport of Texas red (PMID 32212926)
